# Acetyl-CoA acetyltransferase (atoB, PA2001); also called Acetoacetyl-CoA thiolase

Organism: Pseudomonas aeruginosa PAO1
Location: Cytoplasm (Potential)
General function: Involved in transferase activity, transferring acyl groups other than amino-acyl groups
Specific function: 2 acetyl-CoA = CoA + acetoacetyl-CoA

## Pathways
Benzoate degradation via CoA ligation (pae00632); Benzoate degradation via hydroxylation (pae00362); Butanoate metabolism (pae00650); Fatty acid metabolism (pae00071); Glyoxylate and dicarboxylate metabolism (pae00630); Lysine degradation (pae00310); Metabolic pathways (pae01100); Microbial metabolism in diverse environments (pae01120); Propanoate metabolism (pae00640); Pyruvate metabolism (pae00620); Reductive carboxylate cycle (CO2 fixation) (pae00720); Synthesis and degradation of ketone bodies (pae00072); Terpenoid backbone biosynthesis (pae00900); Tryptophan metabolism (pae00380); Valine, leucine and isoleucine degradation (pae00280)

## Metabolites
3-Oxohexanoyl-CoA; Acetoacetyl-CoA; Acetyl-CoA; Butyryl-CoA; Coenzyme A

## Gene Ontology
Function: catalytic activity; transferase activity; transferase activity, transferring acyl groups; transferase activity, transferring acyl groups other than amino-acyl groups
Process: metabolic process